griseophenone D + S-adenosyl-L-methionine = griseophenone C + S-adenosyl-L-homocysteine
Rhea reaction RHEA:73927

Left side:
- griseophenone D [griseophenone D(2−)]: CHEBI:193064; formula C15H12O6, charge -2; SMILES COc1cc([O-])c(C(=O)c2c(C)cc(O)cc2[O-])c(O)c1
- S-adenosyl-L-methionine [S-adenosyl-L-methionine zwitterion]: CHEBI:59789; formula C15H23N6O5S, charge 1; SMILES C[S+](CC[C@H]([NH3+])C(=O)[O-])C[C@H]1O[C@@H](n2cnc3c(N)ncnc32)[C@H](O)[C@@H]1O
Right side:
- griseophenone C [griseophenone C(1−)]: CHEBI:193065; formula C16H15O6, charge -1; SMILES COc1cc([O-])c(C(=O)c2c(C)cc(O)cc2OC)c(O)c1
- S-adenosyl-L-homocysteine [S-adenosyl-L-homocysteine zwitterion]: CHEBI:57856; formula C14H20N6O5S, charge 0; SMILES Nc1ncnc2c1ncn2[C@@H]1O[C@H](CSCC[C@H]([NH3+])C(=O)[O-])[C@@H](O)[C@H]1O
Reaction SMILES (left to right): COC1=CC(O)=C(C(=O)C2=C(C)C=C(O)C=C2[O-])C([O-])=C1.C[S+](CC[C@H]([NH3+])C(=O)[O-])C[C@H]1O[C@@H](N2C=NC3=C2N=CN=C3N)[C@H](O)[C@@H]1O>>COC1=CC(O)=C(C(=O)C2=C(C)C=C(O)C=C2OC)C([O-])=C1.NC1=NC=NC2=C1N=CN2[C@@H]1O[C@H](CSCC[C@H]([NH3+])C(=O)[O-])[C@@H](O)[C@H]1O
Status: approved, chemically balanced.
Cross-references: MetaCyc RXN-16535

Enzymes curated in Swiss-Prot (1 proteins, 1 organisms):
- Penicillium aethiopicum: gsfC, O-methyltransferase gsfC (D7PI17; physiological direction left-to-right; experimental; PMID:23978092)

Literature: PMID:23978092
